Relations of Homo sapiens Aflatoxicol in Comparative Toxicogenomics Database, through Pathway Commons

Aflatoxicol is produced from aflatoxin B1.